Pyridoxine-5'-phosphate oxidase (PNPO, UniProt Q9NVS9)

Organism: Homo sapiens
Cofactors: Flavin Mononucleotide
EC: 1.4.3.5

Reactions catalysed:
Pyridoxamine 5'-phosphate + Water + Oxygen => Pyridoxal 5'-phosphate + Ammonia + Hydrogen peroxide
Pyridoxine 5'-phosphate + Oxygen <= Pyridoxal 5'-phosphate + Hydrogen peroxide
Pyridoxamine + Water + Oxygen => Pyridoxal + Ammonia + Hydrogen peroxide
Pyridoxine + Oxygen <= Pyridoxal + Hydrogen peroxide

Function:
Catalyzes the oxidation of either pyridoxine 5'-phosphate (PNP) or pyridoxamine 5'-phosphate (PMP) into pyridoxal 5'-phosphate (PLP).